Proposed pteridine pathway in Hemiptera [14]
Identification and Quantification of Pteridines in the Wild Type and the ambar Mutant of Orius laevigatus (Hemiptera: Anthocoridae). Yolanda Bel, et al. Insects. 2025 Aug;16(8). PMC12386798, F7

Proposed pteridine pathway in Hemiptera [14]. GCH: GTP cyclohydrolase; PTPS: Pyruvoyl-tetrahydropterin synthase; PAH: Phenylanaline hydroxylase; DFR: Dihydrofolate reductase; SPR: Sepiapterin reductase; SCRE: Side chain releasing enzyme; DHPO: Dyhydropterin oxidase; XDH: Xanthine dehydrogenase; EPS: Erythropterin synthase. Dashed line, spontaneous? Pterins detected in Orius laevigatus are boxed with their respective fluorescence color

Candidate Homo sapiens genes, from OCR of the figure and alias matching: PAH, SPR, XDH
